Relations of Homo sapiens GNPTAB in Comparative Toxicogenomics Database, through Pathway Commons
Pathway Commons computed the links between genes from records about chemicals. Many just mean that two genes share a chemical or a treatment in the cited papers.

GNPTAB has its expression controlled by INS [PMID 28628672].
GNPTAB has its state changed by AQP7 [PMID 11972053, 32406909]; AQP9 [PMID 11972053, 19341753, 32406909]; AS3MT [PMID 28537708, 32406909]; CTSL [PMID 23968587, 32406909]; GSTO1 [PMID 16930657, 32406909]; PNP [PMID 12928150, 19248796, 32406909]; SLCO1B1 [PMID 16479312, 32406909].
GNPTAB is affected by (-)-epigallocatechin 3-gallate [PMID 22079256]; 2,3,7,8-tetrachlorodibenzodioxine [PMID 21570461, 22574217]; 3-isobutyl-1-methyl-7H-xanthine [PMID 28628672]; 4,4'-sulfonyldiphenol [PMID 31601247]; CGP 52608 [PMID 28238834]; N(alpha)-methyl-L-tryptophan [PMID 31054353]; Resveratrol [PMID 23557933]; arsenite(3-) [PMID 32406909]; benzo[a]pyrene [PMID 20064835, 27901495]; benzo[a]pyrene diol epoxide I [PMID 19150397]; bisphenol A [PMID 22576693, 30816183, 32528016, 34947998]; bisphenol F [PMID 28628672]; cadmium atom [PMID 35301059]; cisplatin [PMID 27392435]; cobalt dichloride [PMID 19320972]; copper(II) sulfate [PMID 19549813]; cyclosporin A [PMID 20106945]; dexamethasone [PMID 28628672]; diethylstilbestrol [PMID 36621641]; ethanol [PMID 28986285]; indometacin [PMID 28628672]; polychlorobiphenyl [PMID 21334430]; potassium chromate [PMID 22079256]; quercetin [PMID 21632981]; ribonucleotide.
GNPTAB is affected by urethane [PMID 28818685]; valproic acid [PMID 23179753, 29154799].
GNPTAB is in a complex with G3BP1; RORA.